MNXR178930: TRANS-RXNAVI-26524.ce.brachyexp.IDURONATE_IDURONATE

Reaction: PMF (MNXM01) [side 1] + iduronate (MNXM727435) [side 1] = PMF (MNXM01) [side 2] + iduronate (MNXM727435) [side 2]
Mass and charge balanced. Transport between compartments.
Compounds:
- PMF (MNXM01; mnx:PMF), H, charge 1, SMILES [H+]
- iduronate (MNXM727435; seedM:cpd29309)

The same reaction in each source database:
- ModelSEED rxn29645 (TRANS-RXNAVI-26524.ce.brachyexp.IDURONATE_IDURONATE): H+ [outside] + iduronate [outside] = H+ [inside] + iduronate [inside]
